Organism: Rattus norvegicus
Source: CORUM 5.0

Subunits:
1. Grin1
2. Prkar2a
3. Prkar2b
4. yotiao

Complex: Grin1-Prkar2a-Prkar2b-yotiao complex